Reaction: hexadecanoyl-CoA (MNXM1106160) + 2 Ferrocytochrome b5 (MNXM726616) + O2 (MNXM735438) = (14Z)-hexadecenoyl-CoA (MNXM146460) + 2 Ferricytochrome b5 (MNXM726598) + 2 H2O (WATER)
Not balanced or not checked.
Compounds:
- hexadecanoyl-CoA (MNXM1106160; chebi:57379), C37H62N7O17P3S, charge -4, SMILES CCCCCCCCCCCCCCCC(=O)SCCNC(=O)CCNC(=O)[C@H](O)C(C)(C)COP(=O)([O-])OP(=O)([O-])OC[C@H]1O[C@@H](N2C=NC3=C2N=CN=C3N)[C@H](O)[C@@H]1OP(=O)([O-])[O-]
- Ferrocytochrome b5 (MNXM726616; keggC:C00999)
- O2 (MNXM735438; chebi:15379), O2, charge 0, SMILES O=O
- (14Z)-hexadecenoyl-CoA (MNXM146460; chebi:85926), C37H60N7O17P3S, charge -4, SMILES C/C=C\CCCCCCCCCCCCC(=O)SCCNC(=O)CCNC(=O)[C@H](O)C(C)(C)COP(=O)([O-])OP(=O)([O-])OC[C@H]1O[C@@H](N2C=NC3=C2N=CN=C3N)[C@H](O)[C@@H]1OP(=O)([O-])[O-]
- Ferricytochrome b5 (MNXM726598; keggC:C00996)
- H2O (WATER; mnx:WATER), H2O, charge 0, SMILES [H]O[H]

The same reaction in each source database:
- KEGG: Palmitoyl-CoA + 2 Ferrocytochrome b5 + Oxygen + 2 H+ <=> (14Z)-Hexadec-14-enoyl-CoA + 2 Ferricytochrome b5 + 2 H2O

Names: palmitoyl-CoA,ferrocytochrome b5:oxygen oxidoreductase (14,15-cis-dehydrogenating); palmitoyl-CoA 14-(E/Z)-desaturase
EC numbers: 1.14.19.32 (palmitoyl-CoA 14-(E/Z)-desaturase)
Source identifiers: KEGG R11012
MetaNetX MNXR150979
